Curated chemical-gene interactions, Comparative Toxicogenomics Database
Organism: Homo sapiens

The compound results in increased expression of mRNA:
- IGLL3P, SERPINB2, TLN1 (PMID 27796937)

The compound results in decreased expression of mRNA:
- VWA3A (PMID 27796937)

Effects on cell and tissue processes:
- the compound results in increased cell death, in Brain, Astrocytes, Cells, Cultured (PMID 27796937)
- [the compound results in increased lactate dehydrogenase activity] which results in increased cell death, in Brain, Astrocytes, Cells, Cultured, Extracellular Space (PMID 27796937)
- the compound affects cellular calcium ion homeostasis, in Brain, Astrocytes, Cells, Cultured, Intracellular Space (PMID 27796937)
- the compound results in decreased cellular metabolic process, in Brain, Astrocytes, Cells, Cultured (PMID 27796937)
- the compound results in increased lactate dehydrogenase activity, in Brain, Astrocytes, Cells, Cultured, Extracellular Space (PMID 27796937)
- the compound affects reactive oxygen species metabolic process, in Brain, Astrocytes, Cells, Cultured (PMID 27796937)
- [the compound affects reactive oxygen species metabolic process] which results in increased abundance of Reactive Oxygen Species, in Brain, Astrocytes, Cells, Cultured (PMID 27796937)
- the compound affects voltage-gated sodium channel activity, in HEK293 Cells (PMID 35026329)

Compound: ciguatoxin 1B (CTX 1B) (MeSH C454647)
